Kinetic measurements of one enzymatic reaction
Pseudomonas fluorescens: kynurenine 3-monooxygenase (EC 1.14.13.9), kmo (Q84HF5). Source: Heterologous expression and purification of kynurenine-3-monooxygenase from Pseudomonas fluorescens strain 17400 (PMID 16973376).
  - forward direction

Reaction: KMO-FAD + m-Nitrobenzoylalanine <-> Enzyme-FAD-m-Nitrobenzoylalanine complex (SABIO-RK)